SOCS抑制JAK-STAT信号通路的作用机制Mechanism of SOCS inhibition of JAK-STAT signaling pathway
SOCS家族分子在肿瘤发生发展中的作用. Zhongguo Fei Ai Za Zhi. 2016 Sep 20;19(9):620-625. PMC5972954, 2
